pathway: Lipoic acid metabolism

ModelSEED model template for human. Each reaction is followed by the functional roles that bring it into a model.

Octanoyl-ACP + Apoprotein <=> H+ + ACP + Protein N6-(octanoyl)lysine (rxn07580; conditional)
ATP + H+ + Lipoate <=> PPi + Lipoyl-AMP (rxn07584; conditional)
  requires: Lipoate-protein ligase A
Lipoyl-AMP + Apoprotein <=> AMP + 2 H+ + Protein N6-(lipoyl)lysine (rxn07585; conditional)
ATP + H+ + (R)-Lipoic acid => PPi + Lipoyl-AMP (rxn15699; gapfilling)